3-(2,2-dichlorovinyl)-2,2-dimethylcyclopropane carboxylic acid
Homo sapiens, Comparative Toxicogenomics Database, MeSH C069616

3-(2,2-dichlorovinyl)-2,2-dimethylcyclopropane carboxylic acid binds to protein:
- SERPINE1 (PMID 32278787)

Interactions in context:
- [[Environmental Pollutants results in increased abundance of Pyrethrins] which results in increased abundance of 3-(2,2-dichlorovinyl)-2,2-dimethylcyclopropane carboxylic acid] which results in decreased methylation of KISS1 gene (PMID 36657687)
- [[Environmental Pollutants results in increased abundance of Pyrethrins] which results in increased abundance of 3-(2,2-dichlorovinyl)-2,2-dimethylcyclopropane carboxylic acid] which results in increased secretion of KISS1 protein alternative form (PMID 36657687)
- [Insecticides results in increased abundance of 3-(2,2-dichlorovinyl)-2,2-dimethylcyclopropane carboxylic acid] which results in increased expression of TSHB protein (PMID 31284115)

Effects on cell and tissue processes:
- [[Insecticides results in increased abundance of 3-(2,2-dichlorovinyl)-2,2-dimethylcyclopropane carboxylic acid] which results in increased positive regulation of thyroid-stimulating hormone secretion] which results in increased expression of TSHB protein, in Blood (PMID 31284115)
